Pathway: galactose metabolism
Organism: Yersinia pestis bv. Antiqua (strain Nepal516)

Class: Carbohydrate metabolism

Member: Galactokinase, gene galK (YPN_2863), UniProt Q1CFP0, EC 2.7.1.6
  alpha-D-galactose + ATP = alpha-D-galactose 1-phosphate + ADP + H(+) [RHEA:13553]
  Location: Cytoplasm
  Function: Catalyzes the transfer of the gamma-phosphate of ATP to D-galactose to form alpha-D-galactose-1-phosphate (Gal-1-P).
  Evidence for the pathway: by sequence model
